MNXR162099: Phospholipase D (22:6(4Z,7Z,10Z,13Z,16Z,19Z)/14:0) (phosphatidylcholine)

Reaction: 1-4,7,10,13,16,19-docosahexaenoyl-2-tetradecanoyl-sn-glycerol-3-phosphate (MNXM1093583) + choline (MNXM90) = Phosphatidylcholine(22:6(4Z,7Z,10Z,13Z,16Z,19Z)/14:0) (MNXM1093809) + H2O (WATER)
Not balanced or not checked.
Compounds:
- 1-4,7,10,13,16,19-docosahexaenoyl-2-tetradecanoyl-sn-glycerol-3-phosphate (MNXM1093583; biggM:pa226n3140)
- choline (MNXM90; chebi:15354), C5H14NO, charge 1, SMILES C[N+](C)(C)CCO
- Phosphatidylcholine(22:6(4Z,7Z,10Z,13Z,16Z,19Z)/14:0) (MNXM1093809; biggM:pc226n3140)
- H2O (WATER; mnx:WATER), H2O, charge 0, SMILES [H]O[H]

The same reaction in each source database:
- BiGG PLDPC_DHA_MYRS_c (Phospholipase D (22:6(4Z,7Z,10Z,13Z,16Z,19Z)/14:0) (phosphatidylcholine)): Choline C5H14NO + H+ + 1-4,7,10,13,16,19-docosahexaenoyl-2-tetradecanoyl-sn-glycerol-3-phosphate = H2O H2O + Phosphatidylcholine(22:6(4Z,7Z,10Z,13Z,16Z,19Z)/14:0)
